Operon: argP
Species: Escherichia coli K-12 MG1655
Database: RegulonDB 14.5
Location: 3059753-3060646, forward strand
Promoter sequences: the transcription start is the capital letter

Genes in order:
1. argP (b2916): DNA-binding transcriptional dual regulator ArgP

Transcription units:
- argP, from promoter argPp, start -23 from argP, sequence gccgacggcttcggtatatgcaacctgacacaaaattgtgtcatagtgcaggaaaaagcaTttaccaggagcagacaacag; activated by PhoB-phosphorylated; repressed by ArgP-L-arginine; ends at a mapped terminator. Weak evidence, PMID 2034653, 25006232, 10600368, 18424527, 9254708.
